Reaction catalysed:
- chondroitin beta-D-glucuronate + n 3'-phosphoadenylyl sulfate = chondroitin 4'-sulfate + n adenosine 3',5'-bisphosphate + n H(+)
Rhea reactions: chondroitin beta-D-glucuronate + n 3'-phosphoadenylyl sulfate = chondroitin 4'-sulfate + n adenosine 3',5'-bisphosphate + n H(+) (RHEA:16101)

Swiss-Prot proteins (9 in 6 organisms):
- Caenorhabditis elegans: chst-1 (Q09272)
- Danio rerio (Zebrafish) (Brachydanio rerio): chst11 (Q7T3S3)
- Homo sapiens (Human): CHST11 (Q9NPF2), CHST12 (Q9NRB3), CHST13 (Q8NET6)
- Mus musculus (Mouse): Chst11 (Q9JME2), Chst12 (Q99LL3)
- Rattus norvegicus (Rat): Chst11 (P69478)
- Xenopus laevis (African clawed frog): chst12 (Q5XHM7)

This is EC 2.8.2.5, chondroitin 4-sulfotransferase.
Class: Transferases (EC 2.-.-.-) > Transferring sulfur-containing groups (EC 2.8.-.-) > Sulfotransferases (EC 2.8.2.-)
Comments:
- The sulfation is at the 4-position of N-acetylgalactosamine residues of chondroitin.
- Not identical with EC 2.8.2.17.
